KLF5: innate immunity interactions
Curated in InnateDB. Organism: Homo sapiens.

- Complex of 3 interactors (physical association). anti tag coimmunoprecipitation, epithelial cell, embryonic kidney cell line, PMID 19419955
- KLF5 interacts with CDKN2B (physical association; CDKN2B dna). chromatin immunoprecipitation assay, hepatocyte, hepatoma cell line, PMID 19419955; pull down, fibroblast, kidney, PMID 19419955
- KLF5 interacts with EGR1 (physical association; KLF5 dna). chromatin immunoprecipitation assay, lymphocyte, chronic myeloid leukemia cell line, PMID 20690147
- KLF5 interacts with ELAVL1 (physical association; KLF5 rna). anti bait coimmunoprecipitation, epithelial cell, cervical cancer cell line, PMID 19322201
- KLF5 interacts with EP300 (physical association). anti tag coimmunoprecipitation, epithelial cell, embryonic kidney cell line, PMID 19419955; affinity chromatography technology, PMID 14612398; affinity chromatography technology, PMID 19419955
- KLF5 interacts with PPARA (physical association; PPARA dna). chromatin immunoprecipitation assay, hepatocyte, hepatoma cell line, PMID 25686501
- KLF5 interacts with PPARD (physical association; PPARD dna). chromatin immunoprecipitation assay, hepatocyte, hepatoma cell line, PMID 25686501
- KLF5 interacts with PPARG (physical association). chromatin immunoprecipitation assay, hepatocyte, hepatoma cell line, PMID 25686501
- KLF5 interacts with SMAD2 (physical association). tandem affinity purification, keratinocyte, keratinocyte cell line, PMID 18729074; affinity chromatography technology, PMID 18729074; affinity chromatography technology, PMID 19419955
- KLF5 interacts with SMAD4 (physical association). anti bait coimmunoprecipitation, keratinocyte, keratinocyte cell line, PMID 19419955; affinity chromatography technology, PMID 19419955
- KLF5 interacts with ZBTB17 (physical association). anti tag coimmunoprecipitation, epithelial cell, embryonic kidney cell line, PMID 19419955; affinity chromatography technology, PMID 19419955
- MYC interacts with KLF5 (physical association). anti bait coimmunoprecipitation, keratinocyte, keratinocyte cell line, PMID 19419955
- SMAD3 interacts with KLF5 (physical association). anti tag coimmunoprecipitation, keratinocyte, keratinocyte cell line, PMID 19419955; affinity chromatography technology, PMID 19419955
- SMAD4 physically interacts with KLF5 (physical interaction). pull down, PMID 19419955